A drug group

## Class
  Antineoplastic
  DG03337  BCL-2 inhibitor

This drug group is Navitoclax.
KEGG drug group DG03204

## Members
  D09935  Navitoclax (JAN/USAN/INN)
  D09936  Navitoclax dihydrochloride (USAN)

## Comment
  ATC code: L01XX78
